Pathway figure: Gut microbiota from colorectal cancer patients enhanced the progression of intestinal adenoma in Apcmin/+ mice
Paper: Gut microbiota from colorectal cancer patients enhances the progression of intestinal adenoma in Apcmin/+ mice. Lu Li, et al. EBioMedicine. 2019 Oct;48:301-315. PMC6838415, F8
Candidate Homo sapiens genes, from OCR of the figure and alias matching: MICE, APC, NLRP3, CTNNB1, IL1B

Caption: Gut microbiota from colorectal cancer patients enhanced the progression of intestinal adenoma in Apcmin/+ mice. Gut microbiota from colorectal cancer patients disrupted the intestinal barrier, induced chronic low-grade inflammation, and active the Wnt signalling pathway. The abundance of pathogenic bacteria increased, while the abundance of SCFAs producing bacteria and SCFAs production decreased. Gut microbiota from CRC patients accelerated the progression of intestinal adenomas in Apcmin/+ mice. CRC, colorectal cancer; NLRP3, NOD-like receptor family, pyrin domain containing 3; IL-1β, interleukin-1β; TNF-α, tumour necrosis factor-α; APC, adenomatous polyposis coli; GSK3β, glycogen synthase kinase 3β; SCFAs, short-chain fatty acids; TCF, T cell factor.
